LPAR1
Organism: Homo sapiens
Protein name: Lysophosphatidic acid receptor 1

Ligands in cell-cell communication lists:
- LIPH (Lipase member H): listed by Baccin 2019 (via LIANA), CellTalkDB, Cellinker (via LIANA), EMBRACE (via LIANA), LIANA consensus, LRdb, NicheNet v1, NicheNet v2, OmniPath ligrecextra, Ramilowski 2015, Raredon 2019, connectomeDB2020, iTALK; secreted ligand; literature supported; Lysophosphatidic acid; PMID 9716487, 10908309, 12601009, 16051226
- LPA (Apolipoprotein(a)): listed by CellTalkDB, LIANA consensus, NicheNet v2; PMID 25849892
- (-)-Morphine: listed by MetaLinksDB; metabolite binding; score 382
- 2-Arachidonyl Glycerol ether: listed by MetaLinksDB; metabolite binding; score 205
- ADGRE5 (Adhesion G protein-coupled receptor E5): listed by OmniPath ligrecextra
- AGT (Angiotensinogen): listed by NicheNet v1; predicted
- ANXA1 (Annexin A1): listed by NicheNet v1; predicted
- APLN (Apelin): listed by NicheNet v1; predicted
- APP (Amyloid-beta precursor protein): listed by NicheNet v1; predicted
- AVP (Vasopressin-neurophysin 2-copeptin): listed by NicheNet v1; predicted
- Acetaldehyde: listed by MetaLinksDB; metabolite binding; score 322
- Acetylcholine: listed by MetaLinksDB; metabolite activation; score 921
- Adenosine: listed by MetaLinksDB; metabolite binding; score 928
- Alfentanil: listed by MetaLinksDB; metabolite binding; score 273
- Amitriptyline: listed by MetaLinksDB; metabolite binding; score 286
- Amoxapine: listed by MetaLinksDB; metabolite binding; score 214
- Amphetamine: listed by MetaLinksDB; metabolite binding; score 275
- Anandamide: listed by MetaLinksDB; metabolite binding; score 211
- C3 (Complement C3): listed by NicheNet v1; predicted
- C5 (Complement C5): listed by NicheNet v1; predicted
- CCK (Cholecystokinin): listed by NicheNet v1; predicted
- CCL19 (C-C motif chemokine 19): listed by NicheNet v1; predicted
- CCL20 (C-C motif chemokine 20): listed by NicheNet v1; predicted
- CCL21 (C-C motif chemokine 21): listed by NicheNet v1; predicted
- CCL25 (C-C motif chemokine 25): listed by NicheNet v1; predicted
- CCL27 (C-C motif chemokine 27): listed by NicheNet v1; predicted
- CCL28 (C-C motif chemokine 28): listed by NicheNet v1; predicted
- CCL5 (C-C motif chemokine 5): listed by NicheNet v1; predicted
- CMTM6 (CKLF-like MARVEL transmembrane domain-containing protein 6): listed by NicheNet v1; predicted
- CORT (Cortistatin): listed by NicheNet v1; predicted
- CXCL10 (C-X-C motif chemokine 10): listed by NicheNet v1; predicted
- CXCL11 (C-X-C motif chemokine 11): listed by NicheNet v1; predicted
- CXCL12 (Stromal cell-derived factor 1): listed by NicheNet v1; predicted
- CXCL13 (C-X-C motif chemokine 13): listed by NicheNet v1; predicted
- CXCL16 (C-X-C motif chemokine 16): listed by NicheNet v1; predicted
- CXCL2 (C-X-C motif chemokine 2): listed by NicheNet v1; predicted
- CXCL3 (C-X-C motif chemokine 3): listed by NicheNet v1; predicted
- CXCL5 (C-X-C motif chemokine 5): listed by NicheNet v1; predicted
- CXCL6 (C-X-C motif chemokine 6): listed by NicheNet v1; predicted
- CXCL9 (C-X-C motif chemokine 9): listed by NicheNet v1; predicted
- Carvedilol: listed by MetaLinksDB; metabolite binding; score 274
- Chlorpromazine: listed by MetaLinksDB; metabolite binding; score 267
- Ciprofloxacin: listed by MetaLinksDB; metabolite binding; score 282
- Clenbuterol: listed by MetaLinksDB; metabolite binding; score 276
- Cyclohexylamine: listed by MetaLinksDB; metabolite binding; score 307
- D-Mannose: listed by MetaLinksDB; metabolite binding; score 322
- Desipramine: listed by MetaLinksDB; metabolite binding; score 280
- Dopamine: listed by MetaLinksDB; metabolite binding; score 931
- EDN1 (Endothelin-1): listed by NicheNet v1; predicted
- EDN2 (Endothelin-2): listed by NicheNet v1; predicted
- EDN3 (Endothelin-3): listed by NicheNet v1; predicted
- ENPP2 (Autotaxin): listed by Pavlicev 2017
- F2 (Prothrombin): listed by NicheNet v1; predicted
- GAL (Galanin peptides): listed by NicheNet v1; predicted
- GAST (Gastrin): listed by NicheNet v1; predicted
- GCG (Pro-glucagon): listed by NicheNet v1; predicted
- GHRL (Appetite-regulating hormone): listed by NicheNet v1; predicted
- GNRH1 (Progonadoliberin-1): listed by NicheNet v1; predicted
- GRP (Gastrin-releasing peptide): listed by NicheNet v1; predicted
- Glycine: listed by MetaLinksDB; metabolite binding; score 283
- HCRT (Hypocretin neuropeptide precursor): listed by NicheNet v1; predicted
- HEBP1 (Heme-binding protein 1): listed by NicheNet v1; predicted
- Histamine: listed by MetaLinksDB; metabolite binding; score 935; metabolite activation
- INSL5 (Insulin-like peptide INSL5): listed by NicheNet v1; predicted
- KISS1 (Metastasis-suppressor KiSS-1): listed by NicheNet v1; predicted
- KNG1 (Kininogen-1): listed by NicheNet v1; predicted
- LGALS3 (Galectin-3): listed by NicheNet v1; predicted
- LysoPA(16:0/0:0): listed by MetaLinksDB; metabolite binding; score 565
- MG(0:0/20:4(5Z,8Z,11Z,14Z)/0:0): listed by MetaLinksDB; metabolite binding; score 910
- NMB (Neuromedin-B): listed by NicheNet v1; predicted
- NMS (Neuromedin-S): listed by NicheNet v1; predicted
- NMU (Neuromedin-U): listed by NicheNet v1; predicted
- NPB (Neuropeptide B): listed by NicheNet v1; predicted
- NPFF (Pro-FMRFamide-related neuropeptide FF): listed by NicheNet v1; predicted
- NPS (Neuropeptide S): listed by NicheNet v1; predicted
- NPW (Neuropeptide W): listed by NicheNet v1; predicted
- NPY (Pro-neuropeptide Y): listed by NicheNet v1; predicted
- NTS (Neurotensin/neuromedin N): listed by NicheNet v1; predicted
- Norepinephrine: listed by MetaLinksDB; metabolite binding; score 922
- Nortriptyline: listed by MetaLinksDB; metabolite binding; score 286
- OXT (Oxytocin-neurophysin 1 proprotein): listed by NicheNet v1; predicted
- Oxymetazoline: listed by MetaLinksDB; metabolite binding; score 270
- PA(16:0/16:0): listed by MetaLinksDB; metabolite binding; score 322
- PDYN (Proenkephalin-B): listed by NicheNet v1; predicted
- PE(16:0/16:0): listed by MetaLinksDB; metabolite binding; score 322
- PENK (Proenkephalin-A): listed by NicheNet v1; predicted
- PF4 (Platelet factor 4): listed by NicheNet v1; predicted
- PMCH (Pro-MCH): listed by NicheNet v1; predicted
- PNOC (Prepronociceptin): listed by NicheNet v1; predicted
- POMC (Pro-opiomelanocortin): listed by NicheNet v1; predicted
- PPBP (Platelet basic protein): listed by NicheNet v1; predicted
- PPY (Pancreatic polypeptide prohormone): listed by NicheNet v1; predicted
- PROK1 (Prokineticin-1): listed by NicheNet v1; predicted
- PROK2 (Prokineticin-2): listed by NicheNet v1; predicted
- PYY (Peptide YY): listed by NicheNet v1; predicted
- Palmitic acid: listed by MetaLinksDB; metabolite binding; score 945; metabolite activation
- Polyoxyethylene 40 monostearate: listed by MetaLinksDB; metabolite binding; score 287
- Prazosin: listed by MetaLinksDB; metabolite binding; score 366
- Prostaglandin E1: listed by MetaLinksDB; metabolite binding; score 271
- Prostaglandin E2: listed by MetaLinksDB; metabolite binding; score 928
- QRFP (Orexigenic neuropeptide QRFP): listed by NicheNet v1; predicted
- RLN3 (Relaxin-3): listed by NicheNet v1; predicted
- Retinal: listed by MetaLinksDB; metabolite binding; score 322
- SAA1 (Serum amyloid A-1 protein): listed by NicheNet v1; predicted
- SST (Somatostatin): listed by NicheNet v1; predicted
- Serotonin: listed by MetaLinksDB; metabolite binding; score 928
- TAC1 (Protachykinin-1): listed by NicheNet v1; predicted
- TAC3 (Tachykinin-3): listed by NicheNet v1; predicted
- TRH (Pro-thyrotropin-releasing hormone): listed by NicheNet v1; predicted
- Tamsulosin: listed by MetaLinksDB; metabolite binding; score 384
- Thioproperazine: listed by MetaLinksDB; metabolite binding; score 275
- Thromboxane A2: listed by MetaLinksDB; metabolite inhibition; score 921
- Thymidine: listed by MetaLinksDB; metabolite binding; score 205
- Trazodone: listed by MetaLinksDB; metabolite binding; score 209
- Trehalose: listed by MetaLinksDB; metabolite binding; score 322
- UTS2 (Urotensin-2): listed by NicheNet v1; predicted
- UTS2B (Urotensin-2B): listed by NicheNet v1; predicted
- Uridine 5'-diphosphate: listed by MetaLinksDB; metabolite binding; score 917
- Valsartan: listed by MetaLinksDB; metabolite binding; score 417; metabolite activation
- XCL1 (Lymphotactin): listed by NicheNet v1; predicted
- XCL2 (Cytokine SCM-1 beta): listed by NicheNet v1; predicted
- beta-Ionone: listed by MetaLinksDB; metabolite binding; score 322